POLR2A (Homo sapiens): relations recorded in Comparative Toxicogenomics Database
Gene-to-gene relations here were derived automatically, often by joining two papers through a shared chemical. They need not mean that one gene acts on the other.

POLR2A has its state changed by ADIPOQ [PMID 19081562, 25725483, 27182052]; AKR1C3 [PMID 19010312, 20036328, 25725483, 27182052]; BMP15 [PMID 22366471, 25725483, 27182052]; BMP2 [PMID 23313114, 25725483, 27182052]; CGA [PMID 19501113, 20378682, 22451503, 25725483, 27182052]; CGB3 [PMID 8263139, 18191855, 19368227, 20130263, 22429990, 22461451 and 3 more]; CGB5 [PMID 8263139, 18191855, 19368227, 20130263, 22429990, 22461451 and 3 more]; CGB8 [PMID 8263139, 18191855, 19368227, 20130263, 22429990, 22461451 and 3 more]; COMT [PMID 15288375, 25725483, 27182052]; CYP19A1 [PMID 9435150, 16024248, 16030167, 16054388, 16569475, 21259292 and 5 more]; CYP1A1 [PMID 25725483, 27182052, 31374317]; CYP2C19 [PMID 9714305, 25725483, 27182052]; ESR1 [PMID 16061840, 17690249, 22492511, 25725483, 27182052]; ESRRA [PMID 20351196, 25725483, 27182052]; FGF8 [PMID 25725483, 27182052]; FGF9 [PMID 22798350, 25725483, 27182052]; FSHB [PMID 8263139, 17028438, 18535249, 19081562, 19501113, 22067323 and 13 more]; GDF9 [PMID 22366471, 25725483, 27182052]; HSD17B1 [PMID 16054388, 18855374, 25725483, 27182052]; HSD17B12 [PMID 16166196, 17280614, 17641292, 25725483, 27182052]; HSD17B2 [PMID 16054388, 25725483, 27182052]; HSD17B4 [PMID 16054388, 25725483, 27182052]; HSD17B7 [PMID 16054388, 25725483, 27182052]; IGF1 [PMID 17656051, 19081562, 21239528, 21315524, 22798350, 23152920 and 3 more]; IGF2 [PMID 24055520, 25725483, 27182052].
POLR2A has its state changed by LHB [PMID 8263139, 19394185, 23433069, 25725483, 27182052]; NAMPT [PMID 23315983, 25725483, 27182052]; PRL [PMID 2943108, 12650681, 25725483, 27182052]; SULT1E1 [PMID 25725483, 27182052]; TGFB1 [PMID 18635743, 25725483, 27182052]; TNF [PMID 16030167, 25725483, 27182052].
POLR2A is affected by 1-chloro-2,4-dinitrobenzene; 17beta-estradiol [PMID 25725483, 27182052, 31614463]; 2,2',4,4'-Tetrabromodiphenyl ether [PMID 31675489]; 2,4-dibromophenyl 2,4,6-tribromophenyl ether [PMID 31675489]; 3,3',5,5'-tetrabromobisphenol A [PMID 31675489]; 4-phenylbutyric acid [PMID 14583596]; Arsenic Trioxide [PMID 20458559]; Benzo[ghi]perylene [PMID 35182551]; FR900359 [PMID 37730182]; Lactic Acid [PMID 30851411]; N,N,N',N'-tetrakis(2-pyridylmethyl)ethylenediamine [PMID 12756304]; N-[2-(methylamino)ethyl]isoquinoline-5-sulfonamide [PMID 8126066]; Selenium [PMID 19244175]; Zinc deficiency [PMID 18356318, 22171008]; acetylsalicylic acid [PMID 11906190]; actinomycin D [PMID 8126066]; aflatoxin B1 [PMID 30157460]; alpha-amanitin [PMID 32193566]; alvocidib [PMID 15039284, 21239698, 24102143]; aristolochic acid A [PMID 33212167]; benzo[a]pyrene [PMID 20064835, 20127859, 22316170, 27901495]; bisphenol A [PMID 25181051, 25725483, 27182052, 31675489, 36232920, 37567409]; bortezomib [PMID 15039284]; cadmium atom [PMID 35301059]; caffeine [PMID 35688186].
POLR2A is affected by coumarin [PMID 35688186]; decabromodiphenyl ether [PMID 31675489]; deferasirox [PMID 17631934]; dicrotophos [PMID 28302478]; disodium selenite [PMID 18175754]; formaldehyde [PMID 18499655, 23649840]; ivermectin [PMID 32959892]; leflunomide [PMID 28988120]; methotrexate [PMID 24449571]; nickel sulfate [PMID 16780908]; okadaic acid [PMID 8126066]; panobinostat [PMID 24435446]; paracetamol [PMID 21420995, 33387578]; quercetin [PMID 35688186]; ribonucleotide; sodium arsenite [PMID 8126066]; sunitinib [PMID 31533062]; temozolomide [PMID 31758290]; urethane [PMID 28818685]; versicolorin A [PMID 32106047]; zoledronic acid [PMID 20977926].
POLR2A is in a complex with BCL2; BRD4; FOSL2; HOXB9; HOXC6; IL2RA; MAL.